ZNF140 (Homo sapiens): relations recorded in Comparative Toxicogenomics Database
This database curates links between chemicals and genes. Its gene-to-gene pairs are inferred by rule, often only because both genes are linked to the same chemical, so the cited papers may not show a direct effect.

ZNF140 is affected by 4-(ethoxymethylene)-2-phenyloxazol-5-one [PMID 23999411]; CGP 52608 [PMID 28238834]; N(alpha)-methyl-L-tryptophan [PMID 31054353]; asbestos [PMID 17297452]; benzo[a]pyrene diol epoxide I [PMID 20018196]; copper(II) sulfate [PMID 19549813]; cyclosporin A [PMID 20106945, 25562108]; dicrotophos [PMID 28302478]; dioxygen [PMID 24236059]; doxorubicin [PMID 29803840]; ethyl methanesulfonate [PMID 23649840]; methyl methanesulfonate [PMID 23649840]; methylmercury chloride [PMID 28001369]; paracetamol [PMID 26690555]; rotenone [PMID 29955902]; sodium arsenite [PMID 28595984, 34032870]; temozolomide [PMID 31758290]; trichostatin A [PMID 24935251]; valproic acid [PMID 23179753, 24935251, 25979313, 27188386].
ZNF140 is in a complex with RORA.